A biochemical reaction

## Equation
5-Methylbarbiturate + H2O <=> 3-Oxo-3-ureidoisobutyrate

## Compounds
  H2O (C00001, H2O)
  5-Methylbarbiturate (C05281, C5H6N2O3)
  3-Oxo-3-ureidoisobutyrate (C20846, C5H8N2O4)

## Substrate-product pairs
  5-Methylbarbiturate / 3-Oxo-3-ureidoisobutyrate (RC00680)

## Pathways
  Pyrimidine metabolism (map00240)
  Metabolic pathways (map01100)

This reaction is 5-methylbarbiturate amidohydrolase (2-methyl-3-oxo-3-ureidopropanoate-forming).
KEGG reaction R10777

## Enzymes
  barbiturase (EC 3.5.2.1)

## Orthologs
  barbiturase (bar, K19794)
